A biochemical reaction

[Equation]
16alpha-Hydroxysteroid + NAD+ <=> 16-Oxosteroid + NADH + H+

[Compounds]
NAD+ (C00003, C21H28N7O14P2)
NADH (C00004, C21H29N7O14P2)
H+ (C00080, H)
16alpha-Hydroxysteroid (C01090, C19H32O2)
16-Oxosteroid (C01986, C19H30O2)

[Substrate-product pairs]
NAD+ / NADH (RC00001)
16alpha-Hydroxysteroid / 16-Oxosteroid (RC00144)

Name of this reaction: 16alpha-hydroxysteroid:NAD+ 16-oxidoreductase
KEGG reaction R03226

[Enzymes]
16alpha-hydroxysteroid dehydrogenase (EC 1.1.1.147)

[Comment]
general reaction
NADP+ (see R03227)

[Cross-references]
RHEA: 19864
